A Mathematical Model of Metabolic Insulin Signalling Pathways (CellML model, repository ModelEngineering/ExplorerSB)

Publication: PMID 12376338

This model runs in OpenCell and COR and the units are consistent throughout. It describes the complete model without feedback, and recreates figures 6 and 7 from the paper.
ABSTRACT: We develop a mathematical model that explicitly represents many of the known signaling components mediating translocation of the insulin-responsive glucose transporter GLUT4 to gain insight into the complexities of metabolic insulin signaling pathways. A novel mechanistic model of postreceptor events including phosphorylation of insulin receptor substrate-1, activation of phosphatidylinositol 3-kinase, and subsequent activation of downstream kinases Akt and protein kinase C-zeta is coupled with previously validated subsystem models of insulin receptor binding, receptor recycling, and GLUT4 translocation. A system of differential equations is defined by the structure of the model. Rate constants and model parameters are constrained by published experimental data. Model simulations of insulin dose-response experiments agree with published experimental data and also generate expected qualitative behaviors such as sequential signal amplification and increased sensitivity of downstream components. We examined the consequences of incorporating feedback pathways as well as representing pathological conditions, such as increased levels of protein tyrosine phosphatases, to illustrate the utility of our model for exploring molecular mechanisms. We conclude that mathematical modeling of signal transduction pathways is a useful approach for gaining insight into the complexities of metabolic insulin signaling.
The original paper reference is cited below:
A mathematical model of metabolic insulin signaling pathways, Ahmad R. Sedaghat, Arthur Sherman, and Michael J. Quon, 2002,American Journal of Physiology, 283, E1084-E1101. PubMed ID: 12376338

Component x1
  x1 = {1e-07 if time < 15; otherwise 0}
Component x2
  values: x2 = 9e-13 molar
  d(x2)/dtime = k_minus1 * x3 + k_minus3 * PTP * x5 + k_minus4 * x6 - (k1 * x1 * x2 + k4 * x2)
Component x3
  values: x3 = 0 molar
  d(x3)/dtime = k1 * x1 * x2 - (k_minus1 * x3 + k3 * x3)
Component x4
  values: x4 = 0 molar
  d(x4)/dtime = k2 * x1 * x5 + k_minus4b * x7 - (k_minus2 * x4 + k4b * x4)
Component x5
  values: x5 = 0 molar
  d(x5)/dtime = k3 * x3 + k_minus2 * x4 + k_minus4b * x8 - (k2 * x1 * x5 + k_minus3 * PTP * x5 + k4b * x5)
Component x6
  values: x6 = 1e-13 molar
  d(x6)/dtime = k5 + k6 * PTP * (x7 + x8) + k4 * x2 - (k_minus5 * x6 + k_minus4 * x6)
Component x7
  values: x7 = 0 molar
  d(x7)/dtime = k4b * x4 - (k_minus4b * x7 + k6 * PTP * x7)
Component x8
  values: x8 = 0 molar
  d(x8)/dtime = k4b * x5 - (k_minus4b * x8 + k6 * PTP * x8)
Component x9
  values: x9 = 1e-13 molar
  d(x9)/dtime = k_minus7 * PTP * x10 - k7 * x9 * (x4 + x5) / IRp
Component x10
  values: x10 = 1e-13 molar
  d(x10)/dtime = k7 * x9 * (x4 + x5) / IRp + k_minus8 * x12 - (k_minus7 * PTP + k8 * x11) * x10
Component x11
  values: x11 = 1e-13 molar
  d(x11)/dtime = k_minus8 * x12 - k8 * x10 * x11
Component x12
  values: x12 = 0 molar
  d(x12)/dtime = k8 * x10 * x11 - k_minus8 * x12
Component x13
  values: x13 = 0.31 percentage
  d(x13)/dtime = k9 * x14 + k10 * x15 - (k_minus9 * PTEN + k_minus10 * SHIP) * x13
Component x14
  values: x14 = 99.4 percentage
  d(x14)/dtime = k_minus9 * PTEN * x13 - k9 * x14
Component x15
  values: x15 = 0.29 percentage
  d(x15)/dtime = k_minus10 * SHIP * x13 - k10 * x15
Component x16
  values: x16 = 100 percentage
  d(x16)/dtime = k_minus11 * x17 - k11 * x16
Component x17
  values: x17 = 0 percentage
  d(x17)/dtime = k11 * x16 - k_minus11 * x17
Component x18
  values: x18 = 100 percentage
  d(x18)/dtime = k_minus12 * x19 - k12 * x18
Component x19
  values: x19 = 0 percentage
  d(x19)/dtime = k12 * x18 - k_minus12 * x19
Component x20
  values: x20 = 96 percentage
  d(x20)/dtime = k_minus13 * x21 + k14 - ((k13 + k13b) * x20 + k_minus14 * x20)
Component x21
  values: x21 = 4 percentage
  d(x21)/dtime = (-k_minus13) * x21 + (k13 + k13b) * x20
Component reaction_constants
  values: PTP = 1 molar, SHIP = 1 molar, PTEN = 1 molar, IRp = 8.97e-13 molar, k1 = 6e+07 second order rate constant, k_minus1 = 0.2 first order rate constant, k3 = 2500 first order rate constant, k_minus4 = 0.003 first order rate constant, k4b = 0.0021 first order rate constant, k_minus4b = 0.00021 first order rate constant, k_minus5 = 1.67e-18 first order rate constant, k6 = 0.461 second order rate constant, k7 = 4.16 first order rate constant, k_minus8 = 10 first order rate constant, k_minus10 = 2.77 second order rate constant, k_minus13 = 0.167 first order rate constant, k_minus14 = 0.001155 first order rate constant, k9_stimulated = 1.39 first order rate constant, APequil = 9.09, PI3K = 5e-15 molar
  k2 = k1
  k_minus2 = 100 * k_minus1
  k_minus3 = k_minus1 / 1
  k4 = k_minus4 / 9
  k5 = {10 * k_minus5 if x6 + x7 + x8 > 1e-13; otherwise 60 * k_minus5}
  k_minus7 = 2.5 / 7.45 * k7
  k8 = k_minus8 * 5 / 70.775 * 1e+12
  k9 = (k9_stimulated - k9_basal) * x12 / PI3K + k9_basal
  k_minus9 = 94 / 3.1 * k9_stimulated
  k9_basal = 0.31 / 99.4 * k_minus9
  k10 = 3.1 / 2.9 * k_minus10
  k11 = 0.1 * k_minus11 * (x13 - 0.31) / (3.1 - 0.31)
  k_minus11 = 10 * ln(2) * 1
  k12 = 0.1 * k_minus12 * (x13 - 0.31) / (3.1 - 0.31)
  k_minus12 = 10 * ln(2) * 1
  k13 = 4 / 96 * k_minus13
  k13b = (40 / 60 - 4 / 96) * k_minus13 * effect
  k14 = k_minus14 / 96
  effect = (0.2 * x17 + 0.8 * x19) / APequil